Lysine degradation in an organism that the file does not name
Subsystem of Published model iSS724, a genome-scale metabolic model of an organism that the file does not name. It holds 1 reaction.
The model file names no subsystems; reactions are grouped by the subsystem or pathway that their identifiers have in BiGG, VMH, KEGG or MetaCyc, so a group may be only a fragment of its pathway.

reaction | equation | compartment | EC | gene rule | PMID
GCDH | FADm + GLUCOAm -> CO2m + CROCOAm + FADH2m | cytoplasm | - | - | -